TDP 665759
Mus musculus, Comparative Toxicogenomics Database, MeSH C508491

TDP 665759 results in increased expression of mRNA:
- Cdkn1a (PMID 16432175)

Interactions in context:
- Doxorubicin promotes the reaction [TDP 665759 results in increased expression of TRP53 protein] (PMID 16432175)
- TDP 665759 promotes the reaction [Doxorubicin results in increased expression of TRP53 protein] (PMID 16432175)
